Organism: Bacillus subtilis 168
Source: SubtiWiki

Activated targets (3):
Operon lnrL-lnrM-lnrN
  - lnrL (BSU_08310), ABC transporter (ATP-binding protein)
  - lnrM (BSU_08320), ABC transporter (membrane protein)
  - lnrN (BSU_08330), ABC transporter (membrane protein)

Regulon: lnrK regulon
two-component response regulator
Function: resistance to linearmycin
Locus: BSU_08300
References: PMID 28461449, 26647299
